# sNPF-R
Organism: Drosophila melanogaster

Ligands in cell-cell communication lists:
sNPF (Short neuropeptide F): listed by FlyPhoneDB, FlyPhoneDB2; other; high rank; annotation